Tricarboxylic acid cycle in Streptococcus mutans serotype c (strain ATCC 700610 / UA159)

Class: Carbohydrate metabolism

Sub-pathway: isocitrate from oxaloacetate
Step 1 of 2: Citrate synthase, gene citZ (SMU_671), UniProt Q59939, EC 2.3.3.16
  oxaloacetate + acetyl-CoA + H2O = citrate + CoA + H(+) [RHEA:16845]
Step 2 of 2: Aconitate hydratase A, gene acn (SMU_670), UniProt Q59938, EC 4.2.1.3, 4.2.1.99
  citrate = D-threo-isocitrate [RHEA:10336]
  (2S,3R)-3-hydroxybutane-1,2,3-tricarboxylate = 2-methyl-cis-aconitate + H2O [RHEA:17941]
  Cofactors: [4Fe-4S] cluster
  Evidence for the pathway: by similarity
